Type: small molecule
Organism: Homo sapiens

Curated causal relations that act on it:
ALOX15 (Polyunsaturated fatty acid lipoxygenase ALOX15) up-regulates the quantity of [this small molecule] by chemical modification.
  Evidence (PMID 12517954; Homo sapiens): In A549 cells activation of 15-LOX by IL-4 required the coactivation of histone acetyltransferases CREB-binding protein/p300 and led to a sizable production of [this small molecule]

Regulated entity: 15(S)-HETE
Identifier: CHEBI:15558